Regulon: FatR regulon
Species: Lactobacillus rhamnosus GG
Database: RegPrecise 3
Biological process: Toxic fatty acid stress response
Effector: Oleate; Gamma-linolenic acid; Linoleate; Phytanate
Regulator family: TetR
Regulator locus tag: LGG_00069
Regulog: FatR - Lactobacillaceae
Regulator type: Transcription factor
Regulation mode: repressor
Size: 2 genes in 1 operons
Method: comparative genomics reconstruction; positions are relative to the first gene's start codon

Regulated operons:
Operon fatR-cypB
  Site: GAATGAACGTTCATTC at -33 (score 6.4)
  fatR (LGG_00069): Predicted transport transcriptional regulator FatR, TetR family
  cypB (LGG_00068): Cytochrome P450 CYP102A3
